Nandrolone laurate
KEGG drug D08251
Also called: Nandrolone dodecanoate; Laurabolin [veterinary] (TN)

Properties:
- Formula: C30H48O3
- Exact mass: 456.3603
- Mol weight: 456.70

Efficacy:
- Anabolic, Androgen receptor agonist

Targets:
- NR3C4 (AR)

Class:
- Hormonal agent
- DG01590  Androgen receptor agonist
- DG01605  Anabolic steroid

Classification:
- Anatomical Therapeutic Chemical (ATC) classification > A ALIMENTARY TRACT AND METABOLISM > A14 ANABOLIC AGENTS FOR SYSTEMIC USE > A14A ANABOLIC STEROIDS > A14AB Estren derivatives > A14AB01 Nandrolone
- Anatomical Therapeutic Chemical (ATC) classification > S SENSORY ORGANS > S01 OPHTHALMOLOGICALS > S01X OTHER OPHTHALMOLOGICALS > S01XA Other ophthalmologicals > S01XA11 Nandrolone
- Drug groups > Hormonal agent > DG01590  Androgen receptor agonist > DG01605  Anabolic steroid > DG00142  Nandrolone
- Target-based classification of drugs > Nuclear receptors > Estrogen like receptors > 3-Ketosteroid receptor > NR3C4 (AR)

Comment:
- Estren derivative
- veterinary medicine
- ATC code: A14AB01 S01XA11
- Chemical structure group: DG00142

Cross-references:
- CAS: 26490-31-3
- PubChem: 96024939
- LigandBox: D08251
- J-GLOBAL: J21.671B
